ZNF823: pathway-derived functional interactions
Reactome functional interaction network. Organism: Homo sapiens.

- ZNF823 is acted on by [expression control] BCL11A, CTCF, HNF4A, NFYB, NR3C1, PAX5, POU2F2, RAD21, REST, SMAD3, SMAD4, SMARCA4, SMARCB1, SRF, STAT3, TCF12, TCF7L2, ZBTB7A, ZEB1.